alox5a (ZFIN:ZDB-GENE-090311-47)
GO-CAM causal activity model. Organism: Danio rerio.

Annotated activities:
- alox5a has arachidonate 5-lipoxygenase activity [direct assay: PMID 26456699]
- alox5a has arachidonate monooxygenase activity [direct assay: PMID 25025884]
- alox5a has leukotriene-C4 synthase activity [direct assay: PMID 26456699]
- alox5a acts causally upstream of or within arachidonate metabolic process [direct assay: PMID 25025884]